Organism: Acinetobacter baumannii (strain SDF)

Sub-pathway: L-glutamate and succinate from L-arginine
Step 2 of 5: N-succinylarginine dihydrolase, gene astB (ABSDF0358), UniProt B0VQ88, EC 3.5.3.23
  N(2)-succinyl-L-arginine + 2 H2O + 2 H(+) = N(2)-succinyl-L-ornithine + 2 NH4(+) + CO2 [RHEA:19533]
  Evidence for the pathway: by sequence model
Step 5 of 5: Succinylglutamate desuccinylase, gene astE (ABSDF0359), UniProt B0VQ89, EC 3.5.1.96
  N-succinyl-L-glutamate + H2O = L-glutamate + succinate [RHEA:15169]
  Cofactors: Zn(2+)
  Evidence for the pathway: by sequence model

Pathway: L-arginine degradation via AST pathway (amino-acid degradation) in Acinetobacter baumannii (strain SDF).
